Curated chemical-gene interactions, Comparative Toxicogenomics Database
Organism: Homo sapiens

Interactions in context:
- NQO1 protein results in increased metabolism of and results in increased susceptibility to the compound (PMID 9865924)

Compound: 2,5-dimethyl-3,6-diaziridinyl-1,4-benzoquinone (MeSH C073715)
